Curated chemical-gene interactions, Comparative Toxicogenomics Database
Organism: Danio rerio

The compound results in increased expression of mRNA:
- esr1 (PMID 18416537)

Compound: 2,2,2,-trichloro-1-(3,4-dichlorophenyl)-ethylacetate (MeSH C530171)
